The acetyl phosphate pathway in relation to the tricarboxylic acid cycle, which is a major metabolic pathway in S
Genes Coding for Phosphotransacetylase and Acetate Kinase in Sinorhizobium meliloti Are in an Operon That Is Inducible by Phosphate Stress and Controlled by PhoB. Michael L. Summers, et al. J Bacteriol. 1999 Apr;181(7):2217-2224. PMC93636, FIG. 1

The acetyl phosphate pathway in relation to the tricarboxylic acid cycle, which is a major metabolic pathway in S. meliloti bacteroids. The acetyl phosphate pathway is shown with thick boldfaced arrows. Abbreviations: TCA, tricarboxylic acid; ME, malic enzyme; Acs, acetyl-CoA synthase; AckA, acetate kinase; Pta, phosphotransacetylase; Pdh, pyruvate dehydrogenase.

Automatic matches of the figure's words to Homo sapiens gene names (unchecked): PDHA1, PDHA2, PDHB, PDHX, DLAT, DLD, PTCRA
